Regulon: HrcA regulon
Organism: Frankia sp. CcI3
Source: RegPrecise 3
Regulator type: Transcription factor
Regulation mode: repressor
Size: 7 genes in 4 operons
Method: comparative genomics reconstruction; positions are relative to the first gene's start codon
Biological process: Heat shock response
Effector: Heat shock
Regulator family: HrcA
Regulator locus tag: Francci3_1264
Regulog: HrcA - Frankineae/Propionibacterineae/Pseudonocardiaceae

Regulated operons:
- groS-groL. Site: TTGGCACTCGGCACGTGAGAGTGCCAG at -108 (score 7). Genes: groS (Francci3_0632): Heat shock protein 60 family co-chaperone GroES; groL (Francci3_0633): Heat shock protein 60 family chaperone GroEL.
- hrcA-dnaJ-rsmE. Site: TTGGCACTCACTGCGGCCGAGTGCCAA at -95 (score 6.8). Genes: hrcA (Francci3_1264): Heat shock response transcriptional regulator HrcA, HrcA family; dnaJ (Francci3_1265): Chaperone protein DnaJ; rsmE (Francci3_1266): 16S ribosomal RNA methyltransferase.
- COG2331. Site: TTGGCAGTCTCCACGTCAGAGTGCCAA at -42 (score 6.5). Genes: COG2331 (Francci3_4042): Conserved hypothetical protein.
- groL2. Sites: CTTGCACTCACCCAGGCCGAGTGCTAA at -202 (score 6.7); CTGGCACTCTCGCCTAGGGAGTGCCAA at -168 (score 6.7). Genes: groL2 (Francci3_4398): Heat shock protein 60 family chaperone GroEL.
